Pathway: UMP biosynthesis via de novo pathway
Organism: Baumannia cicadellinicola subsp. Homalodisca coagulata

Class: Pyrimidine metabolism

Sub-pathway: (S)-dihydroorotate from bicarbonate
Step 2 of 3: Aspartate carbamoyltransferase catalytic subunit, gene pyrB (BCI_0258), UniProt Q1LTK6, EC 2.1.3.2
  carbamoyl phosphate + L-aspartate = N-carbamoyl-L-aspartate + phosphate + H(+) [RHEA:20013]
  Function: Catalyzes the condensation of carbamoyl phosphate and aspartate to form carbamoyl aspartate and inorganic phosphate, the committed step in the de novo pyrimidine nucleotide biosynthesis pathway.
  Evidence for the pathway: by sequence model

Sub-pathway: orotate from (S)-dihydroorotate (quinone route)
Step 1 of 1: Dihydroorotate dehydrogenase (quinone), gene pyrD (BCI_0409), UniProt Q1LT62, EC 1.3.5.2
  (S)-dihydroorotate + a quinone = orotate + a quinol [RHEA:30187]
  Cofactors: FMN
  Location: Cell membrane; Peripheral membrane protein
  Function: Catalyzes the conversion of dihydroorotate to orotate with quinone as electron acceptor.
  Evidence for the pathway: by sequence model

Sub-pathway: UMP from orotate
Step 2 of 2: Orotidine 5'-phosphate decarboxylase, gene pyrF (BCI_0298), UniProt Q1LTG7, EC 4.1.1.23
  orotidine 5'-phosphate + H(+) = UMP + CO2 [RHEA:11596]
  Function: Catalyzes the decarboxylation of orotidine 5'-monophosphate (OMP) to uridine 5'-monophosphate (UMP).
  Evidence for the pathway: by sequence model
